3-hydroxy-cis-D7-tetraecenoyl-ACPs (cpd22061) in ModelSEED biochemistry

formula C25H43N2O9PRS, charge -2; SMILES *[NH2+][C@@H](COP(=O)([O-])OCC(C)(C)[C@@H](O)C(=O)NCCC(=O)NCCSC(=O)C[C@H](O)CCC/C=C\CCCCCC)C(*)=O

Synonyms: a (3R)-3-hydroxy cis delta7-tetradecenoyl-[acp]; a (3R,7Z)-3-hydroxytetradec-7-enoyl-[acp]; a 3-hydroxy cis delta7-tetradecenoyl-[acp]

MetaCyc 3-hydroxy-cis-D7-tetraecenoyl-ACPs; BiGG 3hcmrs7eACP

Formed in:
- NADPH + 3-oxo-cis-D7-tetradecenoyl-ACPs <=> NADP + H+ + 3-hydroxy-cis-D7-tetraecenoyl-ACPs (rxn21009, EC 1.1.1.100)
Consumed in:
- 3-hydroxy-cis-D7-tetraecenoyl-ACPs <=> H2O + Trans-D3-cis-D7-tetradecenoyl-ACPs (rxn21010, EC 4.2.1.59)
- H+ + 3-hydroxy-cis-D7-tetraecenoyl-ACPs <=> H2O + Trans-D2-cis-D7-tetradecenoyl-ACPs (rxn41055)